Pathway figure: Interaction of DNA damage response (DDR), environmental stress response (ESR), and TORC1/TORC2 signaling in S
Paper: Crosstalk between the mTOR and DNA Damage Response Pathways in Fission Yeast. John-Patrick Alao, et al. Cells. 2021 Feb;10(2):305. PMC7913062, F2
Automatic matches of the figure's words to Homo sapiens gene names (unchecked): CDS1

Caption: Interaction of DNA damage response (DDR), environmental stress response (ESR), and TORC1/TORC2 signaling in S. pombe. TORC1 and TORC2 play distinct roles in regulating cell growth and division as well as responses to environmental stresses and nutrient availability. Activation of Rad3 by DNA damage or replication stress leads to the activation of Chk1 and Cds1, respectively. Chk1 and Cds1 inhibit Cdc25 and activate Wee1 (or Mik1) to inhibit Cdc2 and delay cell cycle progression. Direct inhibition drives cells into mitosis via the Ppk18-Igo1-PP2APab1pathway in the presence of DNA damage, suggesting Rad3 may maintain TORC1 activity during cell cycle arrest. Conversely, TORC2 is required for the resumption of cell cycle progression once DNA repair has been affected. Rad3 may also regulate TORC2 activity during the DDR. Caffeine may directly inhibit TORC1 as a low affinity ATP competitor. Alternatively, caffeine may indirectly inhibit TORC1 via activation of the ESR and Ssp1-Ssp2 (AMPK) pathways.
